Reaction: L-Glutamine + 2,4,6/3,5-Pentahydroxycyclohexanone <-> 2-Oxoglutaramate + 1-Amino-1-deoxy-scyllo-inositol (SABIO-RK)